Organism: Mycobacterium sp. (strain KMS)

Sub-pathway: L-homocysteine from S-adenosyl-L-homocysteine
Step 1 of 1: Adenosylhomocysteinase, gene ahcY (Mkms_1354), UniProt A1UCK8, EC 3.13.2.1
  S-adenosyl-L-homocysteine + H2O = L-homocysteine + adenosine [RHEA:21708]
  Cofactors: NAD(+)
  Location: Cytoplasm
  Function: May play a key role in the regulation of the intracellular concentration of adenosylhomocysteine.
  Evidence for the pathway: by sequence model

Pathway: L-homocysteine biosynthesis (amino-acid biosynthesis) in Mycobacterium sp. (strain KMS).
